SNRK (SNF related kinase)
Signalling relations curated in SPIKE. Organism: Homo sapiens.

- Interacts with: STK16 (Y2H) [PMID 17145710, 17353931]; STK11 [PMID 15733851]